EC 6.2.1.5: succinate--CoA ligase (ADP-forming) (part 1 of 2)

Other names: succinate thiokinase; succinyl-CoA synthetase (ADP-forming)
Class: Ligases (EC 6.-.-.-) > Forming carbon-sulfur bonds (EC 6.2.-.-) > Acid--thiol ligases (EC 6.2.1.-)
Reaction catalysed:
- succinate + ATP + CoA = succinyl-CoA + ADP + phosphate
Rhea reactions: succinate + ATP + CoA = succinyl-CoA + ADP + phosphate (RHEA:17661)
Cofactors recorded on its proteins: Mg(2+) (532)
Pathways recorded on its proteins:
- Carbohydrate metabolism; tricarboxylic acid cycle; succinate from succinyl-CoA (ligase route) (583)

Swiss-Prot proteins (585 in 535 organisms):
- Acidiphilium cryptum (strain JF-5): sucC (A5FYZ9)
- Acidithiobacillus ferrooxidans (strain ATCC 23270 / DSM 14882 / CIP 104768 / NCIMB 8455) (Ferrobacillus ferrooxidans (strain ATCC 23270)): sucC (B7J4G8)
- Acidithiobacillus ferrooxidans (strain ATCC 53993 / BNL-5-31) (Leptospirillum ferrooxidans (ATCC 53993)): sucC (B5EMG2)
- Acidobacterium capsulatum (strain ATCC 51196 / DSM 11244 / BCRC 80197 / JCM 7670 / NBRC 15755 / NCIMB 13165 / 161): sucC (C1F2F2)
- Acidothermus cellulolyticus (strain ATCC 43068 / DSM 8971 / 11B): sucC (A0LRU4)
- Acidovorax ebreus (strain TPSY) (Diaphorobacter sp. (strain TPSY)): sucC (B9MHW0)
- Acidovorax sp. (strain JS42): sucC (A1WD26)
- Acinetobacter baumannii (strain AB0057): sucC (B7I6T2)
- Acinetobacter baumannii (strain AB307-0294): sucC (B7GXK7)
- Acinetobacter baumannii (strain ACICU): sucC (B2HXG0)
- Acinetobacter baumannii (strain ATCC 17978 / DSM 105126 / CIP 53.77 / LMG 1025 / NCDC KC755 / 5377): sucC (A3M887)
- Acinetobacter baumannii (strain AYE): sucC (B0VEF2)
- Acinetobacter baumannii (strain SDF): sucC (B0VSL0)
- Acinetobacter baylyi (strain ATCC 33305 / BD413 / ADP1): sucC (Q6F8L4)
- Actinobacillus pleuropneumoniae serotype 3 (strain JL03): sucC (B0BTV5)
- Actinobacillus pleuropneumoniae serotype 5b (strain L20): sucC (A3MZH0)
- Actinobacillus pleuropneumoniae serotype 7 (strain AP76): sucC (B3GX29)
- Actinobacillus succinogenes (strain ATCC 55618 / DSM 22257 / CCUG 43843 / 130Z): sucC (A6VPM2)
- Aeromonas hydrophila subsp. hydrophila (strain ATCC 7966 / DSM 30187 / BCRC 13018 / CCUG 14551 / JCM 1027 / KCTC 2358 / NCIMB 9240 / NCTC 8049): sucC (A0KJK9)
- Aeromonas salmonicida (strain A449): sucC (A4SND2)
- Afipia carboxidovorans (strain ATCC 49405 / DSM 1227 / KCTC 32145 / OM5) (Oligotropha carboxidovorans): sucC (B6JE33)
- Agrobacterium fabrum (strain C58 / ATCC 33970) (Agrobacterium tumefaciens (strain C58)): sucC (Q8UC60)
- Akkermansia muciniphila (strain ATCC BAA-835 / DSM 22959 / JCM 33894 / BCRC 81048 / CCUG 64013 / CIP 107961 / Muc): sucC (B2UMH5)
- Albidiferax ferrireducens (strain ATCC BAA-621 / DSM 15236 / T118) (Rhodoferax ferrireducens): sucC (Q21RF9)
- Alcanivorax borkumensis (strain ATCC 700651 / DSM 11573 / NCIMB 13689 / SK2): sucC (Q0VPF7)
- Aliivibrio fischeri (strain ATCC 700601 / ES114) (Vibrio fischeri): sucC (Q5E6M6)
- Aliivibrio fischeri (strain MJ11) (Vibrio fischeri): sucC (B5FC28)
- Aliivibrio salmonicida (strain LFI1238) (Vibrio salmonicida (strain LFI1238)): sucC (B6EHV6)
- Alkalilimnicola ehrlichii (strain ATCC BAA-1101 / DSM 17681 / MLHE-1): sucC (Q0A5K0)
- Alkaliphilus metalliredigens (strain QYMF): sucC (A6TKJ3)
- Alkaliphilus oremlandii (strain OhILAs) (Clostridium oremlandii (strain OhILAs)): sucC (A8MM16)
- Alteromonas mediterranea (strain DSM 17117 / CIP 110805 / LMG 28347 / Deep ecotype): sucC (B4RYG2)
- Anaeromyxobacter dehalogenans (strain 2CP-C): sucC (Q2IIC1)
- Anaeromyxobacter dehalogenans (strain ATCC BAA-258 / DSM 21875 / 2CP-1): sucC (B8JAE0)
- Anaeromyxobacter sp. (strain K): sucC (B4UDP4)
- Anaplasma marginale (strain St. Maries): sucC (Q5PBI8)
- Anaplasma phagocytophilum (strain HZ): sucC (Q2GJ42)
- Aquifex aeolicus (strain VF5): sucC (O67546), sucD (O67547)
- Arabidopsis thaliana (Mouse-ear cress): At5g08300 (P68209), At5g23250 (Q8LAD2), At2g20420 (O82662)
- Archaeoglobus fulgidus (strain ATCC 49558 / DSM 4304 / JCM 9628 / NBRC 100126 / VC-16): sucC1 (O28732), sucC2 (O28097), sucD1 (O28733), sucD2 (O28098)
- Aromatoleum aromaticum (strain DSM 19018 / LMG 30748 / EbN1) (Azoarcus sp. (strain EbN1)): sucC (Q5P7A7)
- Arthrobacter sp. (strain FB24): sucC (A0JT43)
- Azoarcus olearius: sucC (A1KAU3)
- Azotobacter vinelandii (strain DJ / ATCC BAA-1303): sucC (C1DM53)
- Bacillus anthracis: sucC (Q81WK0)
- Bacillus anthracis (strain A0248): sucC (C3P5N7)
- Bacillus anthracis (strain CDC 684 / NRRL 3495): sucC (C3L791)
- Bacillus cereus (strain 03BB102): sucC (C1EP60)
- Bacillus cereus (strain AH187): sucC (B7HLG9)
- Bacillus cereus (strain ATCC 10987 / NRS 248): sucC (Q732N4)
- Bacillus cereus (strain ATCC 14579 / DSM 31 / CCUG 7414 / JCM 2152 / NBRC 15305 / NCIMB 9373 / NCTC 2599 / NRRL B-3711): sucC (Q819X0)
- Bacillus cereus (strain B4264): sucC (B7HDV9)
- Bacillus cereus (strain G9842): sucC (B7IUJ5)
- Bacillus cereus (strain Q1): sucC (B9IVC5)
- Bacillus cereus (strain ZK / E33L): sucC (Q636J0)
- Bacillus cytotoxicus (strain DSM 22905 / CIP 110041 / 391-98 / NVH 391-98): sucC (A7GRG6)
- Bacillus licheniformis (strain ATCC 14580 / DSM 13 / JCM 2505 / CCUG 7422 / NBRC 12200 / NCIMB 9375 / NCTC 10341 / NRRL NRS-1264 / Gibson 46): sucC (Q65JP0)
- Bacillus mycoides (strain KBAB4) (Bacillus weihenstephanensis): sucC (A9VT74)
- Bacillus pumilus (strain SAFR-032): sucC (A8FD73)
- Bacillus subtilis (strain 168): sucC (P80886), sucD (P80865)
- Bacillus thuringiensis (strain Al Hakam): sucC (A0RHK9)
- Bacillus thuringiensis subsp. konkukian (strain 97-27): sucC (Q6HEX9)
- Bacillus velezensis (strain DSM 23117 / BGSC 10A6 / LMG 26770 / FZB42) (Bacillus amyloliquefaciens subsp. plantarum): sucC (A7Z4M9)
- Bacteroides fragilis (strain ATCC 25285 / DSM 2151 / CCUG 4856 / JCM 11019 / LMG 10263 / NCTC 9343 / Onslow / VPI 2553 / EN-2): sucC (Q5LCW4)
- Bacteroides fragilis (strain YCH46): sucC (Q64U25)
- Bacteroides thetaiotaomicron (strain ATCC 29148 / DSM 2079 / JCM 5827 / CCUG 10774 / NCTC 10582 / VPI-5482 / E50): sucC (Q8A9M7)
- Bartonella bacilliformis (strain ATCC 35685 / KC583 / Herrer 020/F12,63): sucC (A1UQV9)
- Bartonella henselae (strain ATCC 49882 / DSM 28221 / CCUG 30454 / Houston 1) (Rochalimaea henselae): sucC (Q6G1M1)
- Bartonella quintana (strain Toulouse) (Rochalimaea quintana): sucC (Q6FYD1)
- Bartonella tribocorum (strain DSM 28219 / CCUG 45778 / CIP 105476 / IBS 506): sucC (A9IZV3)
- Baumannia cicadellinicola subsp. Homalodisca coagulata: sucC (Q1LTZ4)
- Bdellovibrio bacteriovorus (strain ATCC 15356 / DSM 50701 / NCIMB 9529 / HD100): sucC (Q6MGW1)
- Beutenbergia cavernae (strain ATCC BAA-8 / DSM 12333 / CCUG 43141 / JCM 11478 / NBRC 16432 / NCIMB 13614 / HKI 0122): sucC (C5BZT2)
- Blastocystis sp. subtype 1 (strain ATCC 50177 / NandII): SCSa (B3FHT4), SCSb (B3FHP0)
- Bordetella avium (strain 197N): sucC (Q2KYF7)
- Bordetella bronchiseptica (strain ATCC BAA-588 / NCTC 13252 / RB50) (Alcaligenes bronchisepticus): sucC (Q7WKM5)
- Bordetella parapertussis (strain 12822 / ATCC BAA-587 / NCTC 13253): sucC (Q7W789)
- Bordetella pertussis (strain Tohama I / ATCC BAA-589 / NCTC 13251): sucC (Q7VVU5)
- Bordetella petrii (strain ATCC BAA-461 / DSM 12804 / CCUG 43448 / CIP 107267 / Se-1111R): sucC (A9IKE3)
- Bos taurus (Bovine): SUCLG1 (Q58DR8), SUCLA2 (Q148D5)
- Bradyrhizobium diazoefficiens (strain JCM 10833 / BCRC 13528 / IAM 13628 / NBRC 14792 / USDA 110): sucC (Q89X60)
- Bradyrhizobium sp. (strain BTAi1 / ATCC BAA-1182): sucC (A5E936)
- Bradyrhizobium sp. (strain ORS 278): sucC (A4YKC6)
- Brevibacillus brevis (strain 47 / JCM 6285 / NBRC 100599): sucC (C0ZFB3)
- Brucella abortus (strain S19): sucC (B2S880)
- Brucella abortus biovar 1 (strain 9-941): sucC (Q57AX2)
- Brucella anthropi (strain ATCC 49188 / DSM 6882 / CCUG 24695 / JCM 21032 / LMG 3331 / NBRC 15819 / NCTC 12168 / Alc 37) (Ochrobactrum anthropi): sucC (A6WXE8)
- Brucella canis (strain ATCC 23365 / NCTC 10854 / RM-666): sucC (A9M8R2)
- Brucella melitensis biotype 1 (strain ATCC 23456 / CCUG 17765 / NCTC 10094 / 16M): sucC (P66867)
- Brucella melitensis biotype 2 (strain ATCC 23457): sucC (C0RFH1)
- Brucella ovis (strain ATCC 25840 / 63/290 / NCTC 10512): sucC (A5VSQ3)
- Brucella suis (strain ATCC 23445 / NCTC 10510): sucC (B0CIT0)
- Brucella suis biovar 1 (strain 1330): sucC (P66868)
- Burkholderia ambifaria (strain ATCC BAA-244 / DSM 16087 / CCUG 44356 / LMG 19182 / AMMD) (Burkholderia cepacia (strain AMMD)): sucC (Q0BC71)
- Burkholderia ambifaria (strain MC40-6): sucC (B1YVY6)
- Burkholderia cenocepacia (strain ATCC BAA-245 / DSM 16553 / LMG 16656 / NCTC 13227 / J2315 / CF5610) (Burkholderia cepacia (strain J2315)): sucC (B4EBY6)
- Burkholderia cenocepacia (strain HI2424): sucC (A0KA72)
- Burkholderia lata (strain ATCC 17760 / DSM 23089 / LMG 22485 / NCIMB 9086 / R18194 / 383): sucC (Q39D96)
- Burkholderia mallei (strain ATCC 23344): sucC (Q62MG7)
- Burkholderia mallei (strain NCTC 10229): sucC (A2S8U3)
- Burkholderia mallei (strain NCTC 10247): sucC (A3MH60)
- Burkholderia mallei (strain SAVP1): sucC (A1V6W8)
- Burkholderia multivorans (strain ATCC 17616 / 249): sucC (A9AFT3)
- Burkholderia orbicola (strain AU 1054): sucC (Q1BTW6)
- Burkholderia orbicola (strain MC0-3): sucC (B1JY14)
- Burkholderia pseudomallei (strain 1106a): sucC (A3NRX7)
- Burkholderia pseudomallei (strain 1710b): sucC (Q3JVL5)
- Burkholderia pseudomallei (strain 668): sucC (A3N693)
- Burkholderia pseudomallei (strain K96243): sucC (Q63WW2)
- Burkholderia thailandensis (strain ATCC 700388 / DSM 13276 / CCUG 48851 / CIP 106301 / E264): sucC (Q2T0U7)
- Burkholderia vietnamiensis (strain G4 / LMG 22486) (Burkholderia cepacia (strain R1808)): sucC (A4JHJ8)
- Caenorhabditis elegans: sucl-1 (P53596), suca-1 (P53588)
- Campylobacter curvus (strain 525.92): sucC (A7GYI5)
- Campylobacter fetus subsp. fetus (strain 82-40): sucC (A0RPE8)
- Campylobacter hominis (strain ATCC BAA-381 / DSM 21671 / CCUG 45161 / LMG 19568 / NCTC 13146 / CH001A): sucC (A7I2F2)
- Campylobacter jejuni (strain RM1221): sucC (Q5HVN3)
- Campylobacter jejuni subsp. doylei (strain ATCC BAA-1458 / RM4099 / 269.97): sucC (A7H4K9)
- Campylobacter jejuni subsp. jejuni serotype O:2 (strain ATCC 700819 / NCTC 11168): sucC (Q9PHY1)
- Campylobacter jejuni subsp. jejuni serotype O:23/36 (strain 81-176): sucC (A1VYP2)
- Campylobacter jejuni subsp. jejuni serotype O:6 (strain 81116 / NCTC 11828): sucC (A8FKV6)
- Canis lupus familiaris (Dog) (Canis familiaris): SUCLA2 (P99507)
- Caulobacter sp. (strain K31): sucC (B0T3D1)
- Caulobacter vibrioides (strain ATCC 19089 / CIP 103742 / CB 15) (Caulobacter crescentus): sucC (Q9AB94)
- Caulobacter vibrioides (strain NA1000 / CB15N) (Caulobacter crescentus): sucC (B8GYZ1)
- Cereibacter sphaeroides (strain ATCC 17023 / DSM 158 / JCM 6121 / CCUG 31486 / LMG 2827 / NBRC 12203 / NCIMB 8253 / ATH 2.4.1.) (Rhodobacter sphaeroides): sucC (Q3IZ84)
- Cereibacter sphaeroides (strain ATCC 17025 / ATH 2.4.3) (Rhodobacter sphaeroides): sucC (A4WNM6)
- Cereibacter sphaeroides (strain ATCC 17029 / ATH 2.4.9) (Rhodobacter sphaeroides): sucC (A3PN13)
- Cereibacter sphaeroides (strain KD131 / KCTC 12085) (Rhodobacter sphaeroides): sucC (B9KNB3)
- Chelativorans sp. (strain BNC1): sucC (Q11CV8)
- Chlamydia abortus (strain DSM 27085 / S26/3) (Chlamydophila abortus): sucC (Q5L593)
- Chlamydia caviae (strain ATCC VR-813 / DSM 19441 / 03DC25 / GPIC) (Chlamydophila caviae): sucC (Q822A1)
- Chlamydia felis (strain Fe/C-56) (Chlamydophila felis): sucC (Q255N7)
- Chlamydia muridarum (strain MoPn / Nigg): sucC (Q9PL99)
- Chlamydia pneumoniae (Chlamydophila pneumoniae): sucC (Q9Z6T6)
- Chlamydia trachomatis serovar A (strain ATCC VR-571B / DSM 19440 / HAR-13): sucC (Q3KKL8)
- Chlamydia trachomatis serovar D (strain ATCC VR-885 / DSM 19411 / UW-3/Cx): sucC (O84828)
- Chlamydia trachomatis serovar L2 (strain ATCC VR-902B / DSM 19102 / 434/Bu): sucC (B0B950)
- Chlamydia trachomatis serovar L2b (strain UCH-1/proctitis): sucC (B0BAS9)
- Chlorobaculum parvum (strain DSM 263 / NCIMB 8327) (Chlorobium vibrioforme subsp. thiosulfatophilum): sucC (B3QPP2)
- Chlorobaculum tepidum (strain ATCC 49652 / DSM 12025 / NBRC 103806 / TLS) (Chlorobium tepidum): sucC (Q8KFE7)
- Chlorobium chlorochromatii (strain CaD3): sucC (Q3ATR4)
- Chlorobium limicola (strain DSM 245 / NBRC 103803 / 6330): sucC (B3EFL3)
- Chlorobium luteolum (strain DSM 273 / BCRC 81028 / 2530) (Pelodictyon luteolum): sucC (Q3B5J6)
- Chlorobium phaeobacteroides (strain BS1): sucC (B3EN95)
- Chlorobium phaeobacteroides (strain DSM 266 / SMG 266 / 2430): sucC (A1BE51)
- Chlorobium phaeovibrioides (strain DSM 265 / 1930) (Prosthecochloris vibrioformis (strain DSM 265)): sucC (A4SDL6)
- Chloroflexus aggregans (strain MD-66 / DSM 9485): sucC (B8GCC9)
- Chloroflexus aurantiacus (strain ATCC 29364 / DSM 637 / Y-400-fl): sucC (B9LB77)
- Chloroflexus aurantiacus (strain ATCC 29366 / DSM 635 / J-10-fl): sucC (A9WJ74)
- Chloroherpeton thalassium (strain ATCC 35110 / GB-78): sucC (B3QWF8)
- Christiangramia forsetii (strain DSM 17595 / CGMCC 1.15422 / KT0803) (Gramella forsetii): sucC (A0LZD4)
- Chromobacterium violaceum (strain ATCC 12472 / DSM 30191 / JCM 1249 / CCUG 213 / NBRC 12614 / NCIMB 9131 / NCTC 9757 / MK): sucC (Q7NZ47)
- Clavibacter michiganensis subsp. michiganensis (strain NCPPB 382): sucC (A5CU44)
- Columba livia (Rock dove): SUCLG1 (Q9YGD2), SUCLA2 (Q9YI37)
- Colwellia psychrerythraea (strain 34H / ATCC BAA-681) (Vibrio psychroerythus): sucC (Q482S1)
- Corynebacterium glutamicum (strain ATCC 13032 / DSM 20300 / JCM 1318 / BCRC 11384 / CCUG 27702 / LMG 3730 / NBRC 12168 / NCIMB 10025 / NRRL B-2784 / 534): sucC (Q8NMK7)
- Coxiella burnetii (strain CbuG_Q212) (Coxiella burnetii (strain Q212)): sucC (B6IZ97)
- Coxiella burnetii (strain CbuK_Q154) (Coxiella burnetii (strain Q154)): sucC (B6J8N7)
- Coxiella burnetii (strain Dugway 5J108-111): sucC (A9KBQ4)
- Coxiella burnetii (strain RSA 331 / Henzerling II): sucC (A9N8R8)
- Coxiella burnetii (strain RSA 493 / Nine Mile phase I): sucC (P53592), sucD (P53591)
- Cronobacter sakazakii (strain ATCC BAA-894) (Enterobacter sakazakii): sucC (A7MQX5)
- Cupriavidus necator (strain ATCC 17699 / DSM 428 / KCTC 22496 / NCIMB 10442 / H16 / Stanier 337) (Ralstonia eutropha): sucC (Q0KE75)
- Cupriavidus pinatubonensis (strain JMP 134 / LMG 1197) (Cupriavidus necator (strain JMP 134)): sucC (Q475M1)
- Cupriavidus taiwanensis (strain DSM 17343 / BCRC 17206 / CCUG 44338 / CIP 107171 / LMG 19424 / R1) (Ralstonia taiwanensis (strain LMG 19424)): sucC (B2AHC1)
- Cutibacterium acnes (strain DSM 16379 / KPA171202) (Propionibacterium acnes): sucC (Q6A6Y0)
- Dechloromonas aromatica (strain RCB): sucC (Q47AN8)
- Deinococcus deserti (strain DSM 17065 / CIP 109153 / LMG 22923 / VCD115): sucC (C1CV60)
- Deinococcus geothermalis (strain DSM 11300 / CIP 105573 / AG-3a): sucC (Q1IZE7)
- Deinococcus radiodurans (strain ATCC 13939 / DSM 20539 / JCM 16871 / CCUG 27074 / LMG 4051 / NBRC 15346 / NCIMB 9279 / VKM B-1422 / R1): sucC (Q9RUY3)
- Delftia acidovorans (strain DSM 14801 / SPH-1): sucC (A9BQA5)
- Desulfatibacillum aliphaticivorans: sucC (B8FLW6)
- Desulforapulum autotrophicum (strain ATCC 43914 / DSM 3382 / VKM B-1955 / HRM2) (Desulfobacterium autotrophicum): sucC (C0QLM0)
- Desulfosudis oleivorans (strain DSM 6200 / JCM 39069 / Hxd3) (Desulfococcus oleovorans): sucC (A8ZRW7)
- Desulfotalea psychrophila (strain LSv54 / DSM 12343): sucC (Q6ARL2)
- Desulfurococcus amylolyticus (strain DSM 18924 / JCM 16383 / VKM B-2413 / 1221n) (Desulfurococcus kamchatkensis): sucC (B8D5I6)
- Dichelobacter nodosus (strain VCS1703A): sucC (A5EX54)
- Dictyostelium discoideum (Social amoeba): scsA (P36967), scsC (Q55AI5)
- Drosophila melanogaster (Fruit fly): Scsalpha1 (Q94522)
- Ectopseudomonas mendocina (strain ymp) (Pseudomonas mendocina): sucC (A4XV90)
- Edwardsiella ictaluri (strain 93-146): sucC (C5BEM7)
- Ehrlichia canis (strain Jake): sucC (Q3YSV6)
- Ehrlichia chaffeensis (strain ATCC CRL-10679 / Arkansas): sucC (Q2GFL7)
- Ehrlichia ruminantium (strain Gardel): sucC (Q5FH54)
- Ehrlichia ruminantium (strain Welgevonden): sucC (Q5HC25)
- Ehrlichia sennetsu (strain ATCC VR-367 / Miyayama) (Neorickettsia sennetsu): sucC (Q2GEF1)
- Enterobacter sp. (strain 638): sucC (A4W879)
- Erwinia tasmaniensis (strain DSM 17950 / CFBP 7177 / CIP 109463 / NCPPB 4357 / Et1/99): sucC (B2VBR6)
- Erythrobacter litoralis (strain HTCC2594): sucC (Q2N695)
- Escherichia coli (strain 55989 / EAEC): sucC (B7LAD4)
- Escherichia coli (strain ATCC 8739 / DSM 1576 / NBRC 3972 / NCIMB 8545 / WDCM 00012 / Crooks): sucC (B1IY02)
- Escherichia coli (strain K12 / DH10B): sucC (B1X6Q8)
- Escherichia coli (strain K12 / MC4100 / BW2952): sucC (C4ZWK2)
- Escherichia coli (strain K12): sucC (P0A836), sucD (P0AGE9)
- Escherichia coli (strain SE11): sucC (B6I7Z9)
- Escherichia coli (strain SMS-3-5 / SECEC): sucC (B1LLG1)
- Escherichia coli O139:H28 (strain E24377A / ETEC): sucC (A7ZJA8)
- Escherichia coli O157:H7: sucC (P0A838), sucD (P0AGF1)
- Escherichia coli O157:H7 (strain EC4115 / EHEC): sucC (B5YQR7)
- Escherichia coli O17:K52:H18 (strain UMN026 / ExPEC): sucC (B7N9W6)
- Escherichia coli O6:H1 (strain CFT073 / ATCC 700928 / UPEC): sucC (P0A837), sucD (P0AGF0)
- Escherichia coli O7:K1 (strain IAI39 / ExPEC): sucC (B7NMS9)
- Escherichia coli O8 (strain IAI1): sucC (B7M5P1)
- Escherichia coli O9:H4 (strain HS): sucC (A7ZXY8)
- Exiguobacterium artemiae (strain DSM 17290 / CCUG 55495 / CIP 109462 / JCM 13490 / 255-15) (Exiguobacterium sibiricum): sucC (B1YIL7)
- Exiguobacterium sp. (strain ATCC BAA-1283 / AT1b): sucC (C4L610)
- Flavobacterium johnsoniae (strain ATCC 17061 / DSM 2064 / JCM 8514 / BCRC 14874 / CCUG 350202 / NBRC 14942 / NCIMB 11054 / UW101) (Cytophaga johnsonae): sucC (A5FHX8)
- Flavobacterium psychrophilum (strain ATCC 49511 / DSM 21280 / CIP 103535 / JIP02/86): sucC (A6GY30)
- Francisella philomiragia subsp. philomiragia (strain ATCC 25017 / CCUG 19701 / FSC 153 / O#319-036): sucC (B0TZ23)
- Francisella tularensis subsp. holarctica (strain FTNF002-00 / FTA): sucC (A7NDR1)
- Francisella tularensis subsp. holarctica (strain LVS): sucC (Q2A253)
- Francisella tularensis subsp. holarctica (strain OSU18): sucC (Q0BKS4)
- Francisella tularensis subsp. mediasiatica (strain FSC147): sucC (B2SDM1)
- Francisella tularensis subsp. novicida (strain ATCC 15482 / CCUG 33449 / U112): sucC (A0Q5H4)
- Francisella tularensis subsp. tularensis (strain FSC 198): sucC (Q14IV5)
- Francisella tularensis subsp. tularensis (strain SCHU S4 / Schu 4): sucC (Q5NHF3)
- Francisella tularensis subsp. tularensis (strain WY96-3418): sucC (A4IZC2)
- Frankia casuarinae (strain DSM 45818 / CECT 9043 / HFP020203 / CcI3): sucC (Q2JFA7)
- Gemmatimonas aurantiaca (strain DSM 14586 / JCM 11422 / NBRC 100505 / T-27): sucC (C1A8X8)
- Geobacillus kaustophilus (strain HTA426): sucC (Q5L0N7)
- Geobacillus sp. (strain WCH70): sucC (C5D8V2)
- Geobacillus thermodenitrificans (strain NG80-2): sucC (A4IM83)
- Geobacter sulfurreducens (strain ATCC 51573 / DSM 12127 / PCA): sucC (Q74EA5)
- Gillisella ampelina (strain ATCC BAA-846 / DSM 112012 / S4) (Agrobacterium vitis): sucC (B9JTS8)
- Glaesserella parasuis serovar 5 (strain SH0165) (Haemophilus parasuis): sucC (B8F4Q2)
- Haemophilus influenzae (strain 86-028NP): sucC (Q4QLA3)
- Haemophilus influenzae (strain ATCC 51907 / DSM 11121 / KW20 / Rd): sucC (P45101), sucD (P45102)
- Haemophilus influenzae (strain PittEE): sucC (A5UCR4)
- Haemophilus influenzae (strain PittGG): sucC (A5UIW0)
- Hahella chejuensis (strain KCTC 2396): sucC (Q2SD35)
- Halalkalibacterium halodurans (strain ATCC BAA-125 / DSM 18197 / FERM 7344 / JCM 9153 / C-125) (Bacillus halodurans): sucC (Q9KA20)
- Haloarcula marismortui (strain ATCC 43049 / DSM 3752 / JCM 8966 / VKM B-1809) (Halobacterium marismortui): sucC (Q5V4Q4)
- Halobacterium salinarum (strain ATCC 29341 / DSM 671 / R1): sucC (B0R5U5)
- Halobacterium salinarum (strain ATCC 700922 / JCM 11081 / NRC-1) (Halobacterium halobium): sucC (Q9HPP1)
- Halorhodospira halophila (strain DSM 244 / SL1) (Ectothiorhodospira halophila (strain DSM 244 / SL1)): sucC (A1WZ92)
- Halorubrum lacusprofundi (strain ATCC 49239 / DSM 5036 / JCM 8891 / ACAM 34): sucC (B9LRR0)
- Hamiltonella defensa subsp. Acyrthosiphon pisum (strain 5AT): sucC (C4K7D7)
- Herminiimonas arsenicoxydans: sucC (A4G230)
- Herpetosiphon aurantiacus (strain ATCC 23779 / DSM 785 / 114-95): sucC (A9B0I2)
- Histophilus somni (strain 129Pt) (Haemophilus somnus): sucC (Q0I3A8)
- Histophilus somni (strain 2336) (Haemophilus somnus): sucC (B0UUF3)
- Homo sapiens (Human): SUCLG1 (P53597), SUCLA2 (Q9P2R7)
- Hydrogenobaculum sp. (strain Y04AAS1): sucC (B4U901)
- Hydrogenovibrio crunogenus (strain DSM 25203 / XCL-2) (Thiomicrospira crunogena): sucC (Q31FV4)
- Hyphomonas neptunium (strain ATCC 15444): sucC (Q0C5F3)
- Idiomarina loihiensis (strain ATCC BAA-735 / DSM 15497 / L2-TR): sucC (Q5QU21)
- Ignicoccus hospitalis (strain KIN4/I / DSM 18386 / JCM 14125): sucC (A8A8L8)
- Jannaschia sp. (strain CCS1): sucC (Q28U74)
- Janthinobacterium sp. (strain Marseille) (Minibacterium massiliensis): sucC (A6SUY3)
- Klebsiella pneumoniae subsp. pneumoniae (strain ATCC 700721 / MGH 78578): sucC (A6T6F6)
- Klebsiella variicola (strain 342) (Klebsiella pneumoniae): sucC (B5XZD1)
- Kocuria rhizophila (strain ATCC 9341 / DSM 348 / NBRC 103217 / DC2201): sucC (B2GM49)
- Koribacter versatilis (strain Ellin345): sucC (Q1IJS5)
- Laribacter hongkongensis (strain HLHK9): sucC (C1DB55)
- Legionella pneumophila (strain Corby): sucC (A5IH21)
- Legionella pneumophila (strain Lens): sucC (Q5WZ04)
- Legionella pneumophila (strain Paris): sucC (Q5X7K6)
- Leifsonia xyli subsp. xyli (strain CTCB07): sucC (Q6AD57)
- Leptospira biflexa serovar Patoc (strain Patoc 1 / Ames): sucC (B0SAP0)
